Pathway figure: Impact of Heat Stress on Cellular and Transcriptional Adaptation of Mammary Epithelial Cells in Riverine Buffalo (Bubalus Bubalis)
Paper: Impact of Heat Stress on Cellular and Transcriptional Adaptation of Mammary Epithelial Cells in Riverine Buffalo (Bubalus Bubalis). Neha Kapila, et al. PLoS One. 2016;11(9):e0157237. PMC5040452, Fig 13
Possible Homo sapiens genes, matched automatically to the figure's text: EOS, TH, TGFB1, CSF2, IFNG, TNF, CSF3, CA6, CXCL2

Caption: . Cytokines & Inflammatory response pathway; shows the significant affected genes (yellow color) across all time points post heat stress.
